# ATP phosphoribosyltransferase
EC 2.4.2.17
Class: Transferases > Glycosyltransferases > Pentosyltransferases
Systematic name: 1-(5-phospho-beta-D-ribosyl)-ATP:diphosphate phospho-alpha-D-ribosyl-transferase
Also called: phosphoribosyl-ATP pyrophosphorylase; adenosine triphosphate phosphoribosyltransferase; phosphoribosyladenosine triphosphate:pyrophosphate phosphoribosyltransferase; phosphoribosyl ATP synthetase; phosphoribosyl ATP:pyrophosphate phosphoribosyltransferase; phosphoribosyl-ATP:pyrophosphate-phosphoribosyl phosphotransferase; phosphoribosyladenosine triphosphate pyrophosphorylase; phosphoribosyladenosine triphosphate synthetase; 1-(5-phospho-D-ribosyl)-ATP:diphosphate phospho-alpha-D-ribosyl-transferase

Reaction
- 1-(5-phospho-beta-D-ribosyl)-ATP + diphosphate = ATP + 5-phospho-alpha-D-ribose 1-diphosphate

Reactions in KEGG
- 1-(5-Phospho-D-ribosyl)-ATP + Diphosphate <=> ATP + 5-Phospho-alpha-D-ribose 1-diphosphate (R01071)

Substrates
- 1-(5-phospho-beta-D-ribosyl)-ATP; diphosphate

Products
- ATP; 5-phospho-alpha-D-ribose 1-diphosphate

Pathways
- Histidine metabolism (map00340)
- Metabolic pathways (map01100)
- Biosynthesis of secondary metabolites (map01110)

Comment
- Involved in histidine biosynthesis.

Orthologs
- ATP phosphoribosyltransferase (hisG, K00765): budding yeast HIS1; Arabidopsis ATP-PRT2, ATP-PRT1; E. coli hisG

History
- EC 2.4.2.17 created 1972
